Left side:
- 3-phenylpropylamine [3-phenylpropylaminium]: CHEBI:150861; formula C9H14N, charge 1; SMILES [NH3+]CCCc1ccccc1
- pyruvate: CHEBI:15361; formula C3H3O3, charge -1; SMILES CC(=O)C(=O)[O-]
Right side:
- 3-phenylpropanal: CHEBI:39940; formula C9H10O, charge 0; SMILES O=CCCc1ccccc1
- L-alanine [L-alanine zwitterion]: CHEBI:57972; formula C3H7NO2, charge 0; SMILES C[C@H]([NH3+])C(=O)[O-]
Reaction SMILES (left to right): [NH3+]CCCC1=CC=CC=C1.CC(=O)C(=O)[O-]>>[H]C(=O)CCC1=CC=CC=C1.C[C@H]([NH3+])C(=O)[O-]
Status: approved, chemically balanced.

Enzymes curated in Swiss-Prot (1 proteins, 1 organisms):
- Caulobacter vibrioides (strain ATCC 19089 / CIP 103742 / CB 15) (Caulobacter crescentus): aptA, Omega-aminotransferase (Q9A3Q9; experimental; PMID:18239415)

Literature: PMID:18239415

These participants make up RHEA:64300: 3-phenylpropylamine + pyruvate = 3-phenylpropanal + L-alanine
